Attachment and Entry

Organism: Homo sapiens
Source: Reactome R-HSA-9694614

Parent pathway: Early SARS-CoV-2 Infection Events

This COVID-19 event has been created by a combination of computational inference (see https://reactome.org/documentation/inferred-events) from SARS-CoV-1 data and manual curation, as described in the summation for the overall SARS-CoV-2 infection pathway.
Coronavirus replication is initiated by the binding of S protein to the cell surface receptor(s). The S protein is composed of two functional domains, S1 (bulb) which mediates receptor binding and S2 (stalk) which mediates membrane fusion. Specific interaction between S1 and the cognate receptor triggers a drastic conformational change in S2, leading to fusion between the virus envelope and the cellular membrane and release of the viral nucleocapsid into the host cell cytosol. Receptor binding is the major determinant of the host range and tissue tropism for a coronavirus. Some human coronaviruses (HCoVs) have adopted cell surface enzymes as receptors, angiotensin converting enzyme 2 (ACE2) for SARS-CoV-2 (reviewed by Jackson et al, 2022), SARS-CoV-1, and HCoV NL63. The receptor-bound S protein is activated by cleavage into S1 and S2, mediated by one of two host proteases, the endosomal cysteine protease cathepsin L and another trypsin like serine protease. Type II transmembrane serine proteases TMPRSS2 and TMPRSS11D have also been implicated in the activation of S protein of SARS-CoV-2. Host factors may play additional roles in viral entry (not annotated here). Valosin containing protein (VCP) contributes by a poorly understood mechanism to the release of coronavirus from early endosomes. Host factors may also restrict the attachment and entry of HCoV.
Evidence (PubMed): 34611326, 31226023

Steps, following the curated links (steps without a link are placed after those that make their inputs):

(1) Direct Host Cell Membrane Membrane Fusion and Release of SARS-CoV-2 Nucleocapsid
SARS-CoV-2 virions attached to the host cell surface via a complex involving viral spike (S) protein and host angiotensin-converting enzyme 2 (ACE2) can directly fuse their membrane with the host cell membrane, releasing the uncoated virion nucleocapsid into the cytoplasm. The process starts with the spike protein undergoing cleavage by furin into S1/S2, followed by cleavage of S2 catalyzed by TMPRSS2, freeing the fusion peptide (FP) which mediates membrane fusion.
Heparin binding to SARS-CoV-2 spike (S) effectively inhibits its cleavage into S1, S2 by furin. Unfractionated heparin (UFH) exhibits a higher furin inhibitory potency than the low-molecular-weight heparin (LMWH) (Paiardi et al, 2021). However, cleavage at the S1/S2 site occurs to some extent even if furin is absent, presumably due to the action of other proprotein convertases (Papa et al, 2021; Jaimes et al, 2020; reviewed by Takeda, 2022).
Inputs: S3:M:E:encapsidated SARS-CoV-2 genomic RNA: 7a:O-glycosyl 3a tetramer:glycosylated-ACE2:HSPGs [extracellular region]
Outputs: S1:S2:M lattice:E protein [plasma membrane] + HSPGs [plasma membrane] + encapsidated SARS-CoV-2 genomic RNA (plus strand) [cytosol] + glycosylated-ACE2 [plasma membrane]
Enzyme or catalyst: Furin [plasma membrane], serine-type endopeptidase activity | TMPRSS2 [plasma membrane], serine-type endopeptidase activity (EC 3.4.21.-)
Where:
  S3:M:E:encapsidated SARS-CoV-2 genomic RNA: 7a:O-glycosyl 3a tetramer:glycosylated-ACE2:HSPGs = complex of HSPGs, glycosylated-ACE2, S3:M:E:encapsidated SARS-CoV-2 genomic RNA: 7a:O-glycosyl 3a tetramer
  HSPGs = any of HS(1)-PGs, HS(2)-PGs, HS(3)-PGs, HS(4)-PGs, HS(5)-PGs, HS/HPIN-PGs
  HS(1)-PGs = any of HS(1)-AGRN, HS(1)-GPC1, HS(1)-GPC2, HS(1)-GPC3, HS(1)-GPC4, HS(1)-GPC5, HS(1)-GPC6, HS(1)-HSPG2, HS(1)-SDC1, HS(1)-SDC2, HS(1)-SDC3, HS(1)-SDC4
  HS(1)-AGRN: with O-xylosyl-L-serine
  HS(1)-GPC1: with O-xylosyl-L-serine
  HS(1)-GPC2: with O-xylosyl-L-serine
  HS(1)-GPC3: with O-xylosyl-L-serine
  HS(1)-GPC4: with O-xylosyl-L-serine
  HS(1)-GPC5: with O-xylosyl-L-serine
  HS(1)-GPC6: with O-xylosyl-L-serine
  HS(1)-HSPG2: with O-xylosyl-L-serine
  HS(1)-SDC1: with O-xylosyl-L-serine
  HS(1)-SDC2: with O-xylosyl-L-serine
  HS(1)-SDC3: with O-xylosyl-L-serine
  HS(1)-SDC4: with O-xylosyl-L-serine
  HS(2)-PGs = any of HS(2)-AGRN, HS(2)-GPC1, HS(2)-GPC2, HS(2)-GPC3, HS(2)-GPC4, HS(2)-GPC5, HS(2)-GPC6, HS(2)-HSPG2, HS(2)-SDC1, HS(2)-SDC2, HS(2)-SDC3, HS(2)-SDC4
  HS(2)-AGRN: with O-xylosyl-L-serine
  HS(2)-GPC1: with O-xylosyl-L-serine
  HS(2)-GPC2: with O-xylosyl-L-serine
  HS(2)-GPC3: with O-xylosyl-L-serine
  HS(2)-GPC4: with O-xylosyl-L-serine
  HS(2)-GPC5: with O-xylosyl-L-serine
  HS(2)-GPC6: with O-xylosyl-L-serine
  HS(2)-HSPG2: with O-xylosyl-L-serine
  HS(2)-SDC1: with O-xylosyl-L-serine
  HS(2)-SDC2: with O-xylosyl-L-serine
  HS(2)-SDC3: with O-xylosyl-L-serine
  HS(2)-SDC4: with O-xylosyl-L-serine
  HS(3)-PGs = any of HS(3)-AGRN, HS(3)-GPC1, HS(3)-GPC2, HS(3)-GPC3, HS(3)-GPC4, HS(3)-GPC5, HS(3)-GPC6, HS(3)-HSPG2, HS(3)-SDC1, HS(3)-SDC2, HS(3)-SDC3, HS(3)-SDC4
  HS(3)-AGRN: with O-xylosyl-L-serine
  HS(3)-GPC1: with O-xylosyl-L-serine
  HS(3)-GPC2: with O-xylosyl-L-serine
  HS(3)-GPC3: with O-xylosyl-L-serine
  HS(3)-GPC4: with O-xylosyl-L-serine
  HS(3)-GPC5: with O-xylosyl-L-serine
  HS(3)-GPC6: with O-xylosyl-L-serine
  HS(3)-HSPG2: with O-xylosyl-L-serine
  HS(3)-SDC1: with O-xylosyl-L-serine
  HS(3)-SDC2: with O-xylosyl-L-serine
  HS(3)-SDC3: with O-xylosyl-L-serine
  HS(3)-SDC4: with O-xylosyl-L-serine
  HS(4)-PGs = any of HS(4)-AGRN, HS(4)-GPC1, HS(4)-GPC2, HS(4)-GPC3, HS(4)-GPC4, HS(4)-GPC5, HS(4)-GPC6, HS(4)-HSPG2, HS(4)-SDC1, HS(4)-SDC2, HS(4)-SDC3, HS(4)-SDC4
  HS(4)-AGRN: with O-xylosyl-L-serine
  HS(4)-GPC1: with O-xylosyl-L-serine
  HS(4)-GPC2: with O-xylosyl-L-serine
  HS(4)-GPC3: with O-xylosyl-L-serine
  HS(4)-GPC4: with O-xylosyl-L-serine
  HS(4)-GPC5: with O-xylosyl-L-serine
  HS(4)-GPC6: with O-xylosyl-L-serine
  HS(4)-HSPG2: with O-xylosyl-L-serine
  HS(4)-SDC1: with O-xylosyl-L-serine
  HS(4)-SDC2: with O-xylosyl-L-serine
  HS(4)-SDC3: with O-xylosyl-L-serine
  HS(4)-SDC4: with O-xylosyl-L-serine
  HS(5)-PGs = any of HS(5)-AGRN, HS(5)-GPC1, HS(5)-GPC2, HS(5)-GPC3, HS(5)-GPC4, HS(5)-GPC5, HS(5)-GPC6, HS(5)-HSPG2, HS(5)-SDC1, HS(5)-SDC2, HS(5)-SDC3, HS(5)-SDC4
  HS(5)-AGRN: with O-xylosyl-L-serine
  HS(5)-GPC1: with O-xylosyl-L-serine
  HS(5)-GPC2: with O-xylosyl-L-serine
  HS(5)-GPC3: with O-xylosyl-L-serine
  HS(5)-GPC4: with O-xylosyl-L-serine
  HS(5)-GPC5: with O-xylosyl-L-serine
  HS(5)-GPC6: with O-xylosyl-L-serine
  HS(5)-HSPG2: with O-xylosyl-L-serine
  HS(5)-SDC1: with O-xylosyl-L-serine
  HS(5)-SDC2: with O-xylosyl-L-serine
  HS(5)-SDC3: with O-xylosyl-L-serine
  HS(5)-SDC4: with O-xylosyl-L-serine
  HS/HPIN-PGs = any of HS(6)-AGRN, HS(6)-GPC1, HS(6)-GPC2, HS(6)-GPC3, HS(6)-GPC4, HS(6)-GPC5, HS(6)-GPC6, HS(6)-HSPG2, HS(6)-SDC1, HS(6)-SDC2, HS(6)-SDC3, HS(6)-SDC4
  HS(6)-AGRN: with O-xylosyl-L-serine
  HS(6)-GPC1: with O-xylosyl-L-serine
  HS(6)-GPC2: with O-xylosyl-L-serine
  HS(6)-GPC3: with O-xylosyl-L-serine
  HS(6)-GPC4: with O-xylosyl-L-serine
  HS(6)-GPC5: with O-xylosyl-L-serine
  HS(6)-GPC6: with O-xylosyl-L-serine
  HS(6)-HSPG2: with O-xylosyl-L-serine
  HS(6)-SDC1: with O-xylosyl-L-serine
  HS(6)-SDC2: with O-xylosyl-L-serine
  HS(6)-SDC3: with O-xylosyl-L-serine
  HS(6)-SDC4: with O-xylosyl-L-serine
  glycosylated-ACE2: with N4-glycosyl-L-asparagine at 53, N4-glycosyl-L-asparagine at 90, N4-glycosyl-L-asparagine at 103, N4-glycosyl-L-asparagine at 322, N4-glycosyl-L-asparagine at 432, N4-glycosyl-L-asparagine at 546
  S3:M:E:encapsidated SARS-CoV-2 genomic RNA: 7a:O-glycosyl 3a tetramer = complex of S3:M lattice:E protein, 7a:O-glycosyl 3a tetramer, encapsidated SARS-CoV-2 genomic RNA
  S3:M lattice:E protein = complex of 75 fully glycosylated Spike trimer, M lattice, 3 Ub-3xPalmC-E pentamer
  fully glycosylated Spike trimer = complex of 3 fully glycosylated Spike
  fully glycosylated Spike: with N4-(N-acetylamino)glucosyl-L-asparagine at 1074, N4-(N-acetylamino)glucosyl-L-asparagine at 122, N4-(N-acetylamino)glucosyl-L-asparagine at 603, N4-(N-acetylamino)glucosyl-L-asparagine at 61, N4-(N-acetylamino)glucosyl-L-asparagine at 709, N4-(N-acetylamino)glucosyl-L-asparagine at 717, N4-(N-acetylamino)glucosyl-L-asparagine at 801, N4-(N-acetylamino)glucosyl-L-asparagine at 234, palmitoylated-L-cysteine, N4-(N-acetylamino)glucosyl-L-asparagine at 1098, N4-(N-acetylamino)glucosyl-L-asparagine at 1134, N4-(N-acetylamino)glucosyl-L-asparagine at 1173, N4-(N-acetylamino)glucosyl-L-asparagine at 149, N4-(N-acetylamino)glucosyl-L-asparagine at 165, N4-(N-acetylamino)glucosyl-L-asparagine at 17, N4-(N-acetylamino)glucosyl-L-asparagine at 282, N4-(N-acetylamino)glucosyl-L-asparagine at 331, N4-(N-acetylamino)glucosyl-L-asparagine at 343, N4-(N-acetylamino)glucosyl-L-asparagine at 616, N4-(N-acetylamino)glucosyl-L-asparagine at 657, N4-(N-acetylamino)glucosyl-L-asparagine at 74, N4-(N-acetylamino)glucosyl-L-asparagine at 1158, N4-(N-acetylamino)glucosyl-L-asparagine at 1194
  M lattice = complex of 600 M(1-221), 600 N-glycan M {N-glycosylated residue at 5}
  Ub-3xPalmC-E pentamer = complex of 5 Ub-3xPalmC-E
  Ub-3xPalmC-E: with palmitoylated-L-cysteine at 40, palmitoylated-L-cysteine at 43, palmitoylated-L-cysteine at 44, ubiquitinylated lysine at 63
  7a:O-glycosyl 3a tetramer = complex of 7a, O-glycosyl 3a tetramer
  O-glycosyl 3a tetramer = complex of 4 O-glycosyl 3a
  O-glycosyl 3a: with O-glycosyl-L-threonine
  encapsidated SARS-CoV-2 genomic RNA = complex of m7G(5')pppAm-capped, polyadenylated SARS-CoV-2 genomic RNA (plus strand) (MN908947.3), 150 N dimer
  m7G(5')pppAm-capped, polyadenylated SARS-CoV-2 genomic RNA (plus strand) (MN908947.3): with 5'-end (N7-methyl 5'-triphospho-guanosine)-(2'-O-methyl-adenosine)(2−) residue at 1, Poly(A) at 29903
  N dimer = complex of 2 SUMO1-K62-ADPr-p-11S,2T-metR95,177-N {adenosine diphosphoribosyl (ADP-ribosyl) modified residue, O-phospho-L-serine at 188, O-phospho-L-serine at 206, O-phospho-L-serine at 176, O-phospho-L-serine at 180, O-phospho-L-serine at 184, O-phospho-L-serine at 194, O-phospho-L-threonine at 198, O-phospho-L-serine at 202, O-phospho-L-serine at 201, O-phospho-L-threonine at 205, O-phospho-L-serine at 23, O-phospho-L-serine at 79, O-phospho-L-serine at 183, omega-N-methyl-L-arginine at 95, omega-N-methyl-L-arginine at 177, sumoylated lysine at 61}
  S1:S2:M lattice:E protein = complex of 75 S2 trimer, 3 Ub-3xPalmC-E pentamer, 75 complex N-glycan-PALM-Spike S1 fragment trimer, M lattice
  S2 trimer = complex of 3 complex N-glycan-PALM-Spike S2 Fragment (S)
  complex N-glycan-PALM-Spike S2 Fragment (S): with palmitoylated-L-cysteine, N4-(N-acetylamino)glucosyl-L-asparagine at 1074, N4-(N-acetylamino)glucosyl-L-asparagine at 801, N4-(N-acetylamino)glucosyl-L-asparagine at 1098, N4-(N-acetylamino)glucosyl-L-asparagine at 1134, N4-(N-acetylamino)glucosyl-L-asparagine at 1173, N4-(N-acetylamino)glucosyl-L-asparagine at 1158, N4-(N-acetylamino)glucosyl-L-asparagine at 1194, N4-(N-acetylamino)glucosyl-L-asparagine at 709, N4-(N-acetylamino)glucosyl-L-asparagine at 717
  complex N-glycan-PALM-Spike S1 fragment trimer = complex of 3 complex N-glycan-PALM-Spike S1 Fragment (S)
  complex N-glycan-PALM-Spike S1 Fragment (S): with palmitoylated-L-cysteine, N4-(N-acetylamino)glucosyl-L-asparagine at 122, N4-(N-acetylamino)glucosyl-L-asparagine at 603, N4-(N-acetylamino)glucosyl-L-asparagine at 61, N4-(N-acetylamino)glucosyl-L-asparagine at 234, N4-(N-acetylamino)glucosyl-L-asparagine at 149, N4-(N-acetylamino)glucosyl-L-asparagine at 165, N4-(N-acetylamino)glucosyl-L-asparagine at 17, N4-(N-acetylamino)glucosyl-L-asparagine at 282, N4-(N-acetylamino)glucosyl-L-asparagine at 331, N4-(N-acetylamino)glucosyl-L-asparagine at 343, N4-(N-acetylamino)glucosyl-L-asparagine at 616, N4-(N-acetylamino)glucosyl-L-asparagine at 657, N4-(N-acetylamino)glucosyl-L-asparagine at 74
  encapsidated SARS-CoV-2 genomic RNA (plus strand) = complex of 150 N dimer, m7G(5')pppAm-capped, polyadenylated SARS-CoV-2 genomic RNA (plus strand) (MN908947.3)
Evidence (PubMed): 32532959, 32362314, 20926566, 34561887, 34732583, 33493182, 15474033, 33494095, 21068237, 35343766, 32512386, 34929169, 21325420
Leads to: step 8, step 2

(2) Spike glycoprotein of SARS-CoV-2 binds ACE2 on host cell
SARS-CoV-2 spike protein trimer (S3), as a component of the S3:M:E:encapsidated SARS coronavirus-2 genomic RNA: 7a:O-glycosyl 3a tetramer complex, binds to glycosylated angiotensin converting enzyme 2 (ACE2) associated with the human host cell plasma membrane (Zhang et al, 2020; Raghuvamsi et al, 2021; reviewed by Jackson et al, 2022). Glycosylation of both molecules is the most important factor in their interaction (reviewed by Reis et al, 2021; Shajahan et al, 2021; Gong et al, 2021). Spike binding to ACE2 also requires the presence of heparan sulfate (HS) on the cell surface, consistent with the formation of a ternary complex between S, ACE2, and heparan sulfate proteoglycans (HSPGs) (Kim et al, 2020; Zhang et al, 2020; Clausen et al, 2021; Liu et al, 2021; Yue et al, 2021; Bermejo-Jambrina et al, 2021).
In SARS-CoV-1 structural studies of the interaction between human ACE2 protein and the receptor-binding domain of S3 protein have identified key amino acid residues in both proteins responsible for their high-affinity interaction. These residues may be a key factor determining severity (and possibly human-to-human transmission) of SARS-CoV-1 (Li et al. 2003, 2005). The roles of S protein in viral binding to the host cell membrane and fusion of viral and host cell membranes and thus the central role of S protein in determining the host range and tissue tropisms of the virus are reviewed by Belouzard et al. (2012) and Jackson et al. (2022).
Inputs: HSPGs [plasma membrane] + glycosylated-ACE2 [plasma membrane] + S3:M:E:encapsidated SARS-CoV-2 genomic RNA: 7a:O-glycosyl 3a tetramer [extracellular region]
Outputs: S3:M:E:encapsidated SARS-CoV-2 genomic RNA: 7a:O-glycosyl 3a tetramer:glycosylated-ACE2:HSPGs [extracellular region]
Inhibitors (-): Spike:Spike inhibitors [extracellular region]
Where:
  Spike:Spike inhibitors = complex of Spike inhibitors, S3:M:E:encapsidated SARS-CoV-2 genomic RNA: 7a:O-glycosyl 3a tetramer
  Spike inhibitors = any of hrsACE2 (11320), LCB1 (11236), LCB3 (11237), bamlanivimab (11325), etesevimab (11331), heparin, mitoxantrone
  heparin = heparin [Guide to Pharmacology:4214]
  mitoxantrone = mitoxantrone [Guide to Pharmacology:7242]
Evidence (PubMed): 14647384, 34611326, 22816037, 33554856, 16166518, 32125455, 34235261, 34510494, 34179075, 34235568, 34023935, 34782609, 33298900, 32653452, 32970989
Leads to: step 6, step 1, step 3, step 5

(3) Endocytosis of SARS-CoV-2 Virion
This COVID-19 pathway has been created by a combination of computational inference from SARS-CoV-1 data (https://reactome.org/documentation/inferred-events) and manual curation, as described in the summation for the overall SARS-CoV-2 infection pathway.
Based on SARS-CoV-1 experiments, SARS-CoV-2 virions attached to the host cell surface via a complex involving viral spike (S) protein and host angiotensin-converting enzyme 2 (ACE2) are inferred to undergo endocytosis. In the case of SARS-CoV-1, studies with pseudoviruses have established that S protein is necessary and sufficient for mediating viral attachment and entry. Inhibition of this SARS-CoV-1 S protein-mediated transduction by two different classes of lysosomotropic agents in multiple cell lines strongly suggests that acidification of endosomes is needed for viral entry (Hofmann et al. 2004; Simmons et al. 2004; Yang et al. 2004). The roles of S protein in viral binding to the host cell membrane and fusion of viral and host cell membranes and thus the central role of S protein in determining the host range and tissue tropisms of the virus are reviewed by Belouzard et al. (2012).
Inputs: S3:M:E:encapsidated SARS-CoV-2 genomic RNA: 7a:O-glycosyl 3a tetramer:glycosylated-ACE2:HSPGs [extracellular region]
Outputs: HSPGs [plasma membrane] + S3:M:E:encapsidated SARS-CoV-2 genomic RNA: 7a:O-glycosyl 3a tetramer:glycosylated-ACE2 [endocytic vesicle lumen]
Where:
  S3:M:E:encapsidated SARS-CoV-2 genomic RNA: 7a:O-glycosyl 3a tetramer:glycosylated-ACE2 = complex of glycosylated-ACE2, S3:M:E:encapsidated SARS-CoV-2 genomic RNA: 7a:O-glycosyl 3a tetramer
Evidence (PubMed): 22816037, 15163706, 15140961, 15010527
Follows, from another pathway: Spike glycoprotein of SARS coronavirus binds ACE2 on host cell (in Attachment and Entry)
Leads to: step 4

(4) Cleavage of S protein into S1:S2
Within the host cell endocytic vesicle, SARS-CoV-2 Spike (S) protein is cleaved, probably between residues 815 and 816 by cathepsin L1 (CTSL) (Zhao et al, 2021; Huang et al. 2006). The roles of S protein in viral binding to the host cell membrane and fusion of viral and host cell membranes and thus the central role of S protein in determining the host range and tissue tropisms of the virus are reviewed by Jackson et al, 2021, and Trbojević-Akmačić et al, 2021.
The CTSL/CTSB expression inhibitor amantadin is an approved generic drug with mild side effects used as a preventive agent for influenza and for Parkinson’s disease. Amantadine inhibited CTSL enzyme activity in the setting of SARS-CoV-2 pseudovirus infection and significantly inhibited SARS-CoV-1 and SARS-CoV-2 cell entry with little cytotoxicity (Zhao et al, 2021). Several clinical studies with amantadine for COVID-19 treatment are in the recruiting stage (NCT04952519, NCT04894617, NCT04854759).
Inputs: S3:M:E:encapsidated SARS-CoV-2 genomic RNA: 7a:O-glycosyl 3a tetramer:glycosylated-ACE2 [endocytic vesicle lumen]
Outputs: glycosylated-ACE2 [endocytic vesicle membrane] + S1:S2:M:E:encapsidated SARS-CoV-2 genomic RNA: 7a:O-glycosyl 3a tetramer [endocytic vesicle lumen]
Enzyme or catalyst: Cathepsin L1 [endocytic vesicle lumen], serine-type endopeptidase activity (EC 3.4.21.-)
Inhibitors (-): CTSL/CTSB expression inhibitors [endocytic vesicle lumen] | CTSL:CTSL inhibitors [endocytic vesicle lumen]
Where:
  S1:S2:M:E:encapsidated SARS-CoV-2 genomic RNA: 7a:O-glycosyl 3a tetramer = complex of S1:S2:M lattice:E protein, 7a:O-glycosyl 3a tetramer, encapsidated SARS-CoV-2 genomic RNA
  Cathepsin L1 = complex of CTSL(292-333), CTSL(114-288)
  CTSL/CTSB expression inhibitors = any of amantadine
  amantadine = amantadine [Guide to Pharmacology:4128]
  CTSL:CTSL inhibitors = complex of Cathepsin L1, CTSL inhibitors
  CTSL inhibitors = any of teicoplanin, relacatib, rifampicin, clofazimine, isoniazid, aloxistatin
  teicoplanin = teicoplanin A2 [Guide to Pharmacology:10924]
  relacatib = relacatib [Guide to Pharmacology:7862]
  rifampicin = rifampicin(1+) [Guide to Pharmacology:2765]
  clofazimine = clofazimine [Guide to Pharmacology:9184]
  isoniazid = isoniazid [PubChem Compound:3767]
  aloxistatin = aloxistatin [Guide to Pharmacology:10714]
Evidence (PubMed): 34611326, 22816037, 34542788, 33774649, 19321428
Leads to: step 7

(5) TMPRSS2 Mediated SARS-CoV-2 Spike Protein Cleavage and Endocytosis
Transmembrane protease serine 2 (TMPRSS2), associated with the plasma membrane of the host cell, mediates the hydrolytic cleavage of SARS-CoV-2 Spike (S) protein component of the viral membrane-associate S3:M:E:encapsidated SARS coronavirus genomic RNA: 7a:O-glycosyl 3a tetramer complex associated with ACE2 (Xia et al, 2020; Bestle et al, 2020; Koch et al, 2021).
Neuropilin-1 (NRP1) is a receptor expressed in a broad range of cells from human organ systems including respiratory, urinary, digestive, reproductive, and immune systems. Specific cell lines from these organs are susceptible to SARS-CoV-2 infection. From these A549 (lung) and HRC45 (kidney) cells had a robust SARS‐CoV‐2 pseudovirus infection but weak levels of ACE2, and both expressed strong levels of NRP1 (Zhang et al, 2021). High levels of NRP1 were detected in the epithelial surface layer of the human respiratory and olfactory epithelium, with ACE2 hardly detectable in these tissues. Artificial additional NRP1 expression in Caco-2 and HEK-293T cells increased SARS-CoV-2 infection markedly (Cantuti-Castelvetri et al, 2020; Zhu et al, 2021). The TMPRSS2-cleaved SARS-CoV-2 spike glycoprotein fragment S1 binds NRP1, and selective NRP1 inhibitors reduced SARS-CoV-2 entry and infectivity in Caco-2 cell culture (Daly et al, 2020). Taken together, NRP1 appears to be the entry factor on NRP1-rich cells, and a weak entry factor on cells where ACE2 is present.
Several cell lines also have relatively higher levels of Hepatitis A virus cellular receptor 1 (kidney injury molecule-1, HAVCR1, KIM1, TIM1), a membrane protein upregulated upon kidney injury. Recombinant HAVCR1 blocked infection of both SARS‐CoV‐2 and SARS‐CoV pseudoviruses in a dose‐dependent fashion in one‐way ANOVA analysis albeit no significant difference was detected when the treated groups were compared with the untreated infected group (Zhang et al, 2021b). HAVCR1 binds to SARS-CoV-2 spike glycoprotein. Uptake of spike virosomes by lung and kidney epithelial cells that naturally express HAVCR1 was inhibited by anti-HAVCR1 antibodies and a HAVCR1 inhibitor (Mori et al, 2022; Yang et al, 2021).
Inputs: S3:M:E:encapsidated SARS-CoV-2 genomic RNA: 7a:O-glycosyl 3a tetramer:glycosylated-ACE2:HSPGs [extracellular region]
Outputs: HSPGs [plasma membrane] + ACE2 [endocytic vesicle membrane] + S1:S2:M:E:encapsidated SARS-CoV-2 genomic RNA: 7a:O-glycosyl 3a tetramer [endocytic vesicle lumen]
Enzyme or catalyst: TMPRSS2 [plasma membrane], serine-type endopeptidase activity (EC 3.4.21.-)
Activated by: NRP1 [plasma membrane] | HAVCR1 {ubiquitinylated lysine at 338, ubiquitinylated lysine at 346} [plasma membrane]
Inhibitors (-): TMPRSS2:TMPRSS2 inhibitors [plasma membrane]
Where:
  TMPRSS2:TMPRSS2 inhibitors = complex of TMPRSS2, TMPRSS2 inhibitors
  TMPRSS2 inhibitors = any of camostat, FUT-175, otamixaban, I-432
  camostat = camostat [Guide to Pharmacology:6432]
  FUT-175 = nafamostat [Guide to Pharmacology:4262]
  otamixaban = otamixaban [Guide to Pharmacology:10732]
  I-432 = I-432 [Guide to Pharmacology:10733]
Evidence (PubMed): 34159616, 32995803, 21068237, 32532959, 34324210, 33082294, 20926566, 32703818, 34431042, 33493263, 21325420, 33082293
Leads to: step 7

(6) FURIN Mediated SARS-CoV-2 Spike Protein Cleavage and Endocytosis
In a SARS-CoV-2 infection the cellular protease furin cleaves the spike protein at the S1/S2 site and that cleavage is essential for S-protein-mediated cell-cell fusion and entry into human lung cells. The furin cleavage site promotes increased spike cleavage that has implications for pathogenesis (Hoffman et al. 2020; Johnson et al, 2021). Furin is associated with the plasma membrane of the host cell and mediates the hydrolytic cleavage of SARS-CoV-2 Spike (S) protein component of the viral membrane-associate S3:M:E:encapsidated SARS coronavirus genomic RNA: 7a:O-glycosyl 3a tetramer complex associated with ACE2. Spike cleavage by furin is affected by O-glycosylations around the cleavage site at position 685-686. In particular the P681 mutation, which occurs in the SARS-CoV-2 alpha and delta variants, results in decreased O-glycosylation, increased furin cleavage, and increased syncytia formation which may contribute to increased viral infectivity (Zhang et al, 2021a).
Neuropilin-1 (NRP1) is a receptor expressed in a broad range of cells from human organ systems including respiratory, urinary, digestive, reproductive, and immune systems. Specific cell lines from these organs are susceptible to SARS-CoV-2 infection. From these A549 (lung) and HRC45 (kidney) cells had a robust SARS‐CoV‐2 pseudovirus infection but weak levels of ACE2, and both expressed strong levels of NRP1 (Zhang et al, 2021b). High levels of NRP1 were detected in the epithelial surface layer of the human respiratory and olfactory epithelium, with ACE2 hardly detectable in these tissues. Artificial additional NRP1 expression in Caco-2 and HEK-293T cells increased SARS-CoV-2 infection markedly (Cantuti-Castelvetri et al, 2020; Zhu et al, 2021). The furin-cleaved SARS-CoV-2 spike glycoprotein fragment S1 binds NRP1, and selective NRP1 inhibitors reduced SARS-CoV-2 entry and infectivity in Caco-2 cell culture (Daly et al, 2020). Taken together, NRP1 appears to be the entry factor on NRP1-rich cells, and a weak entry factor on cells where ACE2 is present.
Several cell lines also have relatively higher levels of Hepatitis A virus cellular receptor 1 (kidney injury molecule-1, HAVCR1, KIM1, TIM1), a membrane protein upregulated upon kidney injury. Recombinant HAVCR1 blocked infection of both SARS‐CoV‐2 and SARS‐CoV pseudoviruses in a dose‐dependent fashion in one‐way ANOVA analysis albeit no significant difference was detected when the treated groups were compared with the untreated infected group (Zhang et al, 2021b). HAVCR1 binds to SARS-CoV-2 spike glycoprotein. Uptake of spike virosomes by lung and kidney epithelial cells that naturally express HAVCR1 was inhibited by anti-HAVCR1 antibodies and a HAVCR1 inhibitor (Mori et al, 2022; Yang et al, 2021).
Heparin effectively inhibits SARS-CoV-2 spike (S) cleavage into S1, S2 by furin. Unfractionated heparin (UFH) exhibits a higher furin inhibitory potency than the low-molecular-weight heparin (LMWH) (Paiardi et al, 2021).
Inputs: S3:M:E:encapsidated SARS-CoV-2 genomic RNA: 7a:O-glycosyl 3a tetramer:glycosylated-ACE2:HSPGs [extracellular region]
Outputs: HSPGs [plasma membrane] + glycosylated-ACE2 [endocytic vesicle membrane] + S1:S2:M:E:encapsidated SARS-CoV-2 genomic RNA: 7a:O-glycosyl 3a tetramer [endocytic vesicle lumen]
Enzyme or catalyst: Furin [plasma membrane], serine-type endopeptidase activity (EC 3.4.21.-)
Activated by: NRP1 [plasma membrane] | HAVCR1 {ubiquitinylated lysine at 338, ubiquitinylated lysine at 346} [plasma membrane]
Inhibitors (-): Spike:heparin [extracellular region]
Where:
  Spike:heparin = complex of heparin, S3:M:E:encapsidated SARS-CoV-2 genomic RNA: 7a:O-glycosyl 3a tetramer
Evidence (PubMed): 21068237, 32995803, 32532959, 34324210, 32362314, 33082294, 32703818, 34431042, 34732583, 33494095, 33493263, 33082293
Follows, from another pathway: FURIN translocates to the plasma membrane (in SMAD2/SMAD3:SMAD4 heterotrimer regulates transcription)
Leads to: step 7

(7) Fusion and Release of SARS-CoV-2 Nucleocapsid
This COVID-19 event has been created by a combination of computational inference (see https://reactome.org/documentation/inferred-events) from SARS-CoV-1 data and manual curation, as described in the summation for the overall SARS-CoV-2 infection pathway.
The SARS-CoV-2 nucleocapsid is released from the host cell endosome into the cytosol. Molecular details of this step are not well worked out. Studies of the infection of the human cultured cells with HCoV-229E coronavirus established a requirement for VCP (transitional endoplasmic reticulum ATPase) protein function for release to occur (Wong et al. 2015). A similar requirement for VCP involvement in SARS-CoV-2 nucleocapsid release is inferred here.
Inputs: S1:S2:M:E:encapsidated SARS-CoV-2 genomic RNA: 7a:O-glycosyl 3a tetramer [endocytic vesicle lumen]
Outputs: S1:S2:M:E: 7a:O-glycosyl 3a tetramer [endocytic vesicle membrane] + encapsidated SARS-CoV-2 genomic RNA (plus strand) [cytosol]
Activated by: VCP [cytosol]
Where:
  S1:S2:M:E: 7a:O-glycosyl 3a tetramer = complex of 7a:O-glycosyl 3a tetramer, S1:S2:M lattice:E protein
Evidence (PubMed): 26311884
Leads to: step 8

(8) Uncoating of SARS-CoV-2 Genome
This COVID-19 event has been created by a combination of computational inference (see https://reactome.org/documentation/inferred-events) from SARS-CoV-1 data and manual curation, as described in the summation for the overall SARS-CoV-2 infection pathway.
The viral nucleocapsid complex, released into the host cell cytosol, dissociates to release the viral RNA genome (Fung & Liu 2019).
Inputs: encapsidated SARS-CoV-2 genomic RNA (plus strand)
Outputs: 150 N dimer + m7G(5')pppAm-capped, polyadenylated SARS-CoV-2 genomic RNA (plus strand) (MN908947.3)
Compartment: cytosol
Evidence (PubMed): 31226023
Leads on, in another pathway, to: mRNA1 is translated to pp1a (in Translation of Replicase and Assembly of the Replication Transcription Complex); mRNA1 is translated to pp1ab (in Translation of Replicase and Assembly of the Replication Transcription Complex); ZCRB1 binds 5'UTR of SARS-CoV-2 genomic RNA (in Replication of the SARS-CoV-2 genome); Synthesis of SARS-CoV-2 minus strand subgenomic mRNAs by template switching (in Transcription of SARS-CoV-2 sgRNAs); Replication transcription complex binds SARS-CoV-2 genomic RNA (in Replication of the SARS-CoV-2 genome)

(9) Spike binds Spike inhibitors
SARS‑CoV‑2 infection begins with the binding of viral S (spike) protein to the host's cell surface angiotensin converting enzyme 2 (ACE2), depending on the presence of heparan sulfate proteoglycans (HSPGs), and endocytosis of the bound virion. Inhibiting this interaction might be useful in treating patients with COVID-19. A genetically modified soluble form of ACE2, called hrsACE2 (alunacedase alfa), may decrease cell entry of SARS-CoV-2 competing for membrane-bound ACE2, therby minimizing lung injury and multiple organ dysfunction (Zoufaly et al. 2020, El-Aziz et al. 2020). In vitro studies shows that hrsACE2 reduces viral growth of SARS-CoV-2 by a factor of 1000–5000 in cell-culture, engineered human blood vessels and kidney organoids (Monteil et al. 2020). High affinity miniprotein inhibitors LCB1 and LCB3 have been shown to interact with the receptor binding domain (RBD) of the SARS-CoV-2 spike protein and block SARS-CoV-2 infection of Vero E6 cells (Cao et al. 2020). These novel inhibitors are suggested to act as viral traps and inactivators of the spike protein.
In November 2020 the FDA granted an emergency use authorization (EUA) to bamlanivimab/etesevimab, a combination of two IgG1 monoclonal antibodies directed against the spike protein of SARS-CoV-2. In a trial they showed a statistically significant reduction in viral load at day 11 (Gottlieb et al, 2021). Both were isolated from convalescent patients (Shi et al, 2020; Jones et al, 2021).
Inhibition of Spike binding to the heparan sulfate moieties of HSPGs prevents SARS-CoV-2 cell entry via ACE2, possibly by several mechanisms (Partridge et al, 2021; Paiardi et al, 2022). Heparin is an approved and widely used anticoagulant. Unfractioned heparin binds to the S1/S2 site of Spike and has a 150-fold higher antiviral effect against SARS-CoV-2 in vitro than low-molecular-weight heparin (LMWH) (Clausen et al, 2020; Kim et al, 2020; Mycroft-West et al, 2020; Liu et al, 2021; Tree et al, 2021). Several clinical studies with nebulised unfractionated heparin (UFH) are ongoing (NCT04545541, NCT04723563, NCT04635241).
Mitoxantrone is an approved neoplastic agent; it binds cell surface heparan sulfate and strongly inhibited SARS-CoV-2 cell entry with an IC50 more than 100-fold lower than that of cytotoxicity (Zhang et al, 2020).
Spike protein stability depends on disulfide bonds which can be destabilized by thiol/disulfide‐reactive compounds. N‐acetylcysteine, L‐ascorbic acid, and JTT‐705 efficiently inhibited binding of S to ACE2 in vitro and inhibited pseudoviral infection in mice (Manček‐Keber et al, 2021). Although a few clinical trials tested NAC and ascorbic acid no final assessments are available.
Inputs: Spike inhibitors + S3:M:E:encapsidated SARS-CoV-2 genomic RNA: 7a:O-glycosyl 3a tetramer
Outputs: Spike:Spike inhibitors
Compartment: extracellular region
Evidence (PubMed): 33131609, 33125711, 34200372, 34004056, 32907861, 34235261, 33820835, 33475701, 32454512, 32653452, 33144565, 32333836, 34929169, 33368089

(10) CTSL bind CTSL inhibitors
Lysosomes play critical roles in human biology receiving, trafficking, processing, and degrading biological molecules from cellular processes such as endocytosis, phagocytosis, autophagy and secretion. Lysosomes house around sixty proteolytic enzymes, among them cathepsins. Cathepsins are involved in many processes involving cell death, protein degradation, post-translational modifications of proteins, extracellular matrix (ECM) remodeling, autophagy, and immune signaling. The early stages of the viral life cycle involve the cleavage of the viral spike protein by cathepsin L (CTSL) in late endosomes, facilitating viral RNA release to continue viral replication. Teicoplanin, a glycopeptide antibiotic used to treat Gram-positive bacterial infection, especially in Staphylococcal infections, was shown to have efficacy in vitro against Ebola Virus, MERS and SARS-CoV-1 (Zhou et al. 2016).
Teicoplanin is thought to inhibit the low pH cleavage of the viral spike protein by CTSL in late endosomes thereby preventing the release of genomic viral RNA and the continuation of virus replication cycle (Baron et al. 2020). The target sequence that serve as the cleavage site for CTSL is conserved in the SARS-CoV-2 spike protein (Zhou et al. 2020 [preprint]). Further investigation is required to determine the therapeutic potential of teicoplanin in COVID-19 patients.
Relacatib is an investigational drug trialed for the treatment of osteoporosis (Duong et al. 2016). It is a potent CTSK inhibitor but also shows activity against CTSL (Kumar et al. 2007) so could potentially be investigated for Covid-19 patients. The antileprotic drug clofazimine and the antituberculous drugs rifampicin and isoniazid have been shown to inhibit cathepsins B, H and L from purified goat and bovine brains (Kamboj et al. 2003).
Inputs: Cathepsin L1 + CTSL inhibitors
Outputs: CTSL:CTSL inhibitors
Compartment: endocytic vesicle lumen
Evidence (PubMed): 16962401, 26953343, 23105391, 32179150, 33774649, 26335104

(11) TMPRSS2 binds TMPRSS2 inhibitors
Entry of influenza, parainfluenza and coronaviruses into airway epithelial cells requires binding of a viral spike protein to a host cell receptor, followed by cleavage and activation of the viral spike protein mediated by the host cell. Without this cleavage, fusion of the viral and host cell membranes is blocked. The primary receptor for the human SARS-CoV-1 virus is angiotensin converting enzyme 2 (ACE2) (Li et al. 2003). The resultant complex is cleaved by the protease transmembrane protease serine 2 (TMPRSS2) (Shulla et al. 2011, Heurich et al. 2014). Therefore, active site inhibitors of these airway proteases could have broad therapeutic applicability against multiple respiratory viruses (Laporte & Naesens 2017). The approved drug camostat is a protease inhibitor that may block SARS-CoV-2 entry into cells by inhibiting the actions of TMPRSS2 (Kawase et al. 2012, Hoffmann et al. 2020). Nafamostat, another serine protease inhibitor, was found to be a potent inhibitor of S-mediated membrane fusion and blocked MERS-CoV infection in vitro (Yamamoto et al. 2016).
Otamixaban (FXV673), an anticoagulant, is a potent and selective direct inhibitor of coagulation factor Xa. Virtual docking studies suggest that otamixaban may bind to the serine protease TMPRSS2 (Rensi et al. 2020, preprint). Inhibition of TMPRSS2 is being examined for antiviral activity but its inhibitory potential and/or antiviral activity have not yet been determined so it is annotated here as a candidate drug. I-432 is another inhibitor of TMPRSS2 under investigation for anti viral potential (Pászti-Gere et al. 2016).
Inputs: TMPRSS2 inhibitors [extracellular region] + TMPRSS2 [plasma membrane]
Outputs: TMPRSS2:TMPRSS2 inhibitors [plasma membrane]
Evidence (PubMed): 21068237, 14647384, 28414992, 27550352, 22496216, 27277342, 32142651, 24227843

Genes (24): 11236, 11237, 11320, 11325, 11331, ACE2, AGRN, CTSL, FURIN, GPC1, GPC2, GPC3, GPC4, GPC5, GPC6, HAVCR1, HSPG2, NRP1, SDC1, SDC2, SDC3, SDC4, TMPRSS2, VCP
Severe acute respiratory syndrome coronavirus 2 genes: 3a, 7a, E, M, MN908947.3, N, S